Reaction: 5-phospho-alpha-D-ribose 1-diphosphate + H2O = H(+) + alpha-D-ribose 1,5-bisphosphate + phosphate
Mass and charge balanced.

The same reaction in each source database:
- BiGG: H+ + Phosphate + D-Ribose 1,5-bisphosphate = H2O H2O + 5-Phospho-alpha-D-ribose 1-diphosphate
- MetaCyc: 5-phospho-alpha-D-ribose 1-diphosphate + H2O => alpha-D-ribose 1,5-bisphosphate + phosphate + H+
- Rhea: 5-phospho-alpha-D-ribose 1-diphosphate + H2O = alpha-D-ribose 1,5-bisphosphate + phosphate + H(+)
- SABIO-RK: H2O + 5-Phospho-alpha-D-ribose 1-diphosphate = Phosphate + D-Ribose 1,5-bisphosphate
- ModelSEED: H2O + PRPP = Phosphate + 2 H+ + Ribose 1,5-bisphosphate

Names: 5-phosphoribosyl 1-pyrophosphate pyrophosphatase; RXN-10969.c; phosphoribosylpyrophosphate phosphatase
EC numbers: 3.6.1
Source identifiers: BiGG PRPPP, MetaCyc RXN-10969, Rhea 80811, SABIO-RK 12144, ModelSEED rxn10591
MetaNetX MNXR146140
